Relations of Homo sapiens PRAMEF11 in Comparative Toxicogenomics Database, through Pathway Commons

PRAMEF11 is affected by 17beta-estradiol [PMID 20106945, 21632981]; aflatoxin B1 [PMID 20106945]; benzo[a]pyrene [PMID 20106945, 27901495]; methotrexate [PMID 24449571].